Category: Sepsis
Organism: Homo sapiens
Source: DisGeNet, disease

Members (24):
1. ADM, ADORA2A, ADORA2B, ANGPT1, CASP3, CSF3, CXCR2, HMGB1, IFNA2, IFNG, IL10, LBP, LTA, MAPK1, MAPK3, MIF, MMP9, NOS2, NOS3, PROC, TGFB1, TGFBI, TLR4, TNF